Pathway figure: Glucose inhibits glucagon secretion by decreasing [Ca2+]c and by reducing the efficacy of Ca2+ on exocytosis via somatostatin-dependent and independent mechanisms
Paper: Glucose inhibits glucagon secretion by decreasing [Ca2+]c and by reducing the efficacy of Ca2+ on exocytosis via somatostatin-dependent and independent mechanisms. Bilal Singh, et al. Mol Metab. 2022 Jul;61:101495. PMC9065434, F8

Caption: Model depicting the mechanisms by which glucose controls glucagon release. Glucose controls glucagon release by multiple mechanisms (inhibitory: red bars; stimulatory: green arrows). Increasing the glucose concentration exerts two opposite effects on α-cell [Ca2+]c. It decreases [Ca2+]c independently of α-cell KATP channels (1) and partly via SST (2). It also increases [Ca2+]c at glucose concentrations that stimulate insulin secretion. This latter effect likely results from electrical coupling which could be direct between β- and α-cells (3), or indirect and involve δ-cells (4). This stimulatory effect on α-cells is counteracted by SST which hyperpolarizes α-cells and keeps α-cell at low levels (2). Hence, it can only be observed in the absence of paracrine influence of SST. All glucose-induced changes in α-cell [Ca2+]c induce parallel changes in glucagon release. In addition, glucose decreases the efficacy of α-cell Ca2+ on exocytosis by an attenuating pathway that is opposite to the amplifying pathway of glucose in β-cells. As previously shown [], SST released from δ-cells in response to glucose also contributes to the inhibitory effect of glucose by inhibiting the efficacy of Ca2+ on exocytosis (6). KATP, ATP-sensitive K+; VGCC, voltage-gated Ca2+ channels; SST, somatostatin; SSTR: somatostatin receptor; KSST, Hyperpolarizing K+ channel activated by SST (GIRK or another type).
